TBC1D20: pathway-derived functional interactions
Reactome functional interaction network. Organism: Homo sapiens.

- TBC1D20 is functionally linked, without direction, to [same complex, shared input] RAB1B.